# U3 small nucleolar RNA-associated protein 15
KEGG ortholog K14549
Symbol: UTP15

Pathways:
- Ribosome biogenesis in eukaryotes (map03008)

Functional classification:
- KEGG Orthology (KO) > Brite Hierarchies > Protein families: genetic information processing > Ribosome biogenesis
- Ribosome biogenesis > Eukaryotic type > 90S particles > U3 small nucleolar RNA-associated proteins

Genes in model organisms:
- Homo sapiens (human): UTP15
- Mus musculus (house mouse): Utp15
- Drosophila melanogaster (fruit fly): CG3071
- Caenorhabditis elegans (nematode): Y23H5B.5
- Saccharomyces cerevisiae (budding yeast): UTP15
- Arabidopsis thaliana (thale cress): SWA1
- Rattus norvegicus (rat): Utp15
- Danio rerio (zebrafish): utp15
- Schizosaccharomyces pombe (fission yeast): utp15
- Oryza sativa japonica (Japanese rice): 4342750

References:
- Dragon F et al. A large nucleolar U3 ribonucleoprotein required for 18S ribosomal RNA biogenesis. Nature 417:967-70 (2002) doi:10.1038/nature00769
